Pathway: dTTP biosynthesis
Organism: Methanopyrus kandleri (strain AV19 / DSM 6324 / JCM 9639 / NBRC 100938)

Class: Pyrimidine metabolism

Member: Putative thymidylate synthase, gene thyA (MK1370), UniProt Q8TVL9, EC 2.1.1.-
  Location: Cytoplasm
  Function: May catalyze the biosynthesis of dTMP using an unknown cosubstrate.
  Evidence for the pathway: by sequence model
